Mir144 (MGI:MGI:2676829)
GO-CAM causal activity model. Organism: Mus musculus.

Annotated activities:
- Mir144 acts causally upstream of or within male sex differentiation [expression pattern: PMID 23946534]
- Mir144 acts causally upstream of or within response to bacterium [expression pattern: PMID 24205035]
Other statements:
- Mir144 (part of RISC complex) [direct assay: PMID 23185045]